# PHF10 (PHD finger protein 10)

Organism: Homo sapiens
Source: OmniPath curated transcription factor targets

Targets, with the resources that list them (1):
- CASP3 (caspase 3): TRRUST; PMID 20530714
